Enzyme: leukotriene-C4 hydrolase
EC 3.4.19.14
Class: Hydrolases > Acting on peptide bonds (peptidases) > Omega peptidases
Also called: gamma-glutamyl leukotrienase; GGT5

## Reaction
leukotriene C4 + H2O = leukotriene D4 + L-glutamate

## Reactions in KEGG
Leukotriene C4 + H2O <=> Leukotriene D4 + L-Glutamate (R09875)

## Substrates
leukotriene C4; H2O

## Products
leukotriene D4; L-glutamate

## Pathways
Arachidonic acid metabolism (map00590)
Metabolic pathways (map01100)

## Comment
The mouse enzyme is specific for leukotriene C4, while the human enzyme also has considerable activity towards glutathione and oxidized glutathione (cf. EC 3.4.19.13, glutathione hydrolase) [3-4].

## Orthologs
gamma-glutamyltranspeptidase / glutathione hydrolase / leukotriene-C4 hydrolase (GGT1_5, CD224, K18592): human GGT2, GGT1, GGT5; Arabidopsis GGT3, GGT4, GGT1, GGT2

## History
EC 3.4.19.14 created 2012

## References
Carter BZ et al. Metabolism of leukotriene C4 in gamma-glutamyl transpeptidase-deficient mice. J Biol Chem 272:12305-10 (1997) PMID:9139674
Shi ZZ et al. Disruption of gamma-glutamyl leukotrienase results in disruption of leukotriene D(4) synthesis in vivo and attenuation of the acute inflammatory response. Mol Cell Biol 21:5389-95 (2001) PMID:11463821
Han B et al. Gamma-glutamyl leukotrienase, a novel endothelial membrane protein, is specifically responsible for leukotriene D(4) formation in vivo. Am J Pathol 161:481-90 (2002) PMID:12163373
Wickham S et al. Gamma-glutamyl compounds: substrate specificity of gamma-glutamyl transpeptidase enzymes. Anal Biochem 414:208-14 (2011) PMID:21447318
